1,2-Dimethylhydrazine (part 18 of 21)
Mus musculus, Comparative Toxicogenomics Database, MeSH D019813

- Folic Acid inhibits the reaction [1,2-Dimethylhydrazine results in decreased expression of STAG2 mRNA] (PMID 22206623)
- [1,2-Dimethylhydrazine co-treated with Folic Acid] results in decreased expression of STAP2 mRNA (PMID 22206623)
- Folic Acid inhibits the reaction [1,2-Dimethylhydrazine results in increased expression of STARD10 mRNA] (PMID 22206623)
- [1,2-Dimethylhydrazine co-treated with Folic Acid] results in decreased expression of STARD3 mRNA (PMID 22206623)
- [1,2-Dimethylhydrazine co-treated with Folic Acid] results in decreased expression of STARD3NL mRNA (PMID 22206623)
- [1,2-Dimethylhydrazine co-treated with Folic Acid] results in decreased expression of STARD4 mRNA (PMID 22206623)
- [1,2-Dimethylhydrazine co-treated with Folic Acid] results in decreased expression of STARD7 mRNA (PMID 22206623)
- [1,2-Dimethylhydrazine co-treated with Folic Acid] results in increased expression of STAT2 mRNA (PMID 22206623)
- Folic Acid inhibits the reaction [1,2-Dimethylhydrazine results in increased expression of STAT3 mRNA] (PMID 22206623)
- [1,2-Dimethylhydrazine co-treated with Folic Acid] results in increased expression of STAT5B mRNA (PMID 22206623)
- [1,2-Dimethylhydrazine co-treated with Folic Acid] results in decreased expression of STAU1 mRNA (PMID 22206623)
- [1,2-Dimethylhydrazine co-treated with Folic Acid] results in decreased expression of STAU2 mRNA (PMID 22206623)
- [1,2-Dimethylhydrazine co-treated with Folic Acid] results in decreased expression of STIM1 mRNA (PMID 22206623)
- Folic Acid inhibits the reaction [1,2-Dimethylhydrazine results in increased expression of STIP1 mRNA] (PMID 22206623)
- [1,2-Dimethylhydrazine co-treated with Folic Acid] results in increased expression of STK10 mRNA (PMID 22206623)
- [1,2-Dimethylhydrazine co-treated with Folic Acid] results in decreased expression of STK11IP mRNA (PMID 22206623)
- [1,2-Dimethylhydrazine co-treated with Folic Acid] results in decreased expression of STK16 mRNA (PMID 22206623)
- [1,2-Dimethylhydrazine co-treated with Folic Acid] results in decreased expression of STK24 mRNA (PMID 22206623)
- [1,2-Dimethylhydrazine co-treated with Folic Acid] results in decreased expression of STK25 mRNA (PMID 22206623)
- Folic Acid inhibits the reaction [1,2-Dimethylhydrazine results in decreased expression of STK3 mRNA] (PMID 22206623)
- [1,2-Dimethylhydrazine co-treated with Folic Acid] results in decreased expression of STK38 mRNA (PMID 22206623)
- [1,2-Dimethylhydrazine co-treated with Folic Acid] results in decreased expression of STK38L mRNA (PMID 22206623)
- [1,2-Dimethylhydrazine co-treated with Folic Acid] results in decreased expression of STK39 mRNA (PMID 22206623)
- Folic Acid inhibits the reaction [1,2-Dimethylhydrazine results in increased expression of STMN1 mRNA] (PMID 22206623)
- [1,2-Dimethylhydrazine co-treated with Folic Acid] results in increased expression of STMN3 mRNA (PMID 22206623)
- [1,2-Dimethylhydrazine co-treated with Folic Acid] results in increased expression of STMN4 mRNA (PMID 22206623)
- [1,2-Dimethylhydrazine co-treated with Folic Acid] results in decreased expression of STOM mRNA (PMID 22206623)
- [1,2-Dimethylhydrazine co-treated with Folic Acid] results in increased expression of STOX2 mRNA (PMID 22206623)
- [1,2-Dimethylhydrazine co-treated with Folic Acid] results in increased expression of STRADA mRNA (PMID 22206623)
- [1,2-Dimethylhydrazine co-treated with Folic Acid] results in decreased expression of STRADB mRNA (PMID 22206623)
- [1,2-Dimethylhydrazine co-treated with Folic Acid] results in decreased expression of STRIP1 mRNA (PMID 22206623)
- [1,2-Dimethylhydrazine co-treated with Folic Acid] results in decreased expression of STRN3 mRNA (PMID 22206623)
- Folic Acid inhibits the reaction [1,2-Dimethylhydrazine results in increased expression of STS mRNA] (PMID 22206623)
- [1,2-Dimethylhydrazine co-treated with Folic Acid] results in decreased expression of STT3B mRNA (PMID 22206623)
- [1,2-Dimethylhydrazine co-treated with Folic Acid] results in decreased expression of STUB1 mRNA (PMID 22206623)
- [1,2-Dimethylhydrazine co-treated with Folic Acid] results in decreased expression of STX12 mRNA (PMID 22206623)
- [1,2-Dimethylhydrazine co-treated with Folic Acid] results in decreased expression of STX18 mRNA (PMID 22206623)
- [1,2-Dimethylhydrazine co-treated with Folic Acid] results in decreased expression of STX3 mRNA (PMID 22206623)
- [1,2-Dimethylhydrazine co-treated with Folic Acid] results in increased expression of STX5A mRNA (PMID 22206623)
- [1,2-Dimethylhydrazine co-treated with Folic Acid] results in decreased expression of STX6 mRNA (PMID 22206623)
- [1,2-Dimethylhydrazine co-treated with Folic Acid] results in decreased expression of STX7 mRNA (PMID 22206623)
- [1,2-Dimethylhydrazine co-treated with Folic Acid] results in decreased expression of STXBP3 mRNA (PMID 22206623)
- [1,2-Dimethylhydrazine co-treated with Folic Acid] results in decreased expression of STYX mRNA (PMID 22206623)
- [1,2-Dimethylhydrazine co-treated with Folic Acid] results in decreased expression of SUCLG1 mRNA (PMID 22206623)
- [1,2-Dimethylhydrazine co-treated with Folic Acid] results in decreased expression of SUCLG2 mRNA (PMID 22206623)
- [1,2-Dimethylhydrazine co-treated with Folic Acid] results in decreased expression of SUDS3 mRNA (PMID 22206623)
- [1,2-Dimethylhydrazine co-treated with Folic Acid] results in decreased expression of SULF1 mRNA (PMID 22206623)
- Folic Acid inhibits the reaction [1,2-Dimethylhydrazine results in increased expression of SULF2 mRNA] (PMID 22206623)
- [1,2-Dimethylhydrazine co-treated with Folic Acid] results in decreased expression of SULT1A1 mRNA (PMID 22206623)
- [1,2-Dimethylhydrazine co-treated with Folic Acid] results in decreased expression of SULT1C2 mRNA (PMID 22206623)
- [1,2-Dimethylhydrazine co-treated with Folic Acid] results in decreased expression of SULT1D1 mRNA (PMID 22206623)
- [1,2-Dimethylhydrazine co-treated with Folic Acid] results in increased expression of SULT4A1 mRNA (PMID 22206623)
- [1,2-Dimethylhydrazine co-treated with Folic Acid] results in decreased expression of SUMF1 mRNA (PMID 22206623)
- Folic Acid inhibits the reaction [1,2-Dimethylhydrazine results in increased expression of SUMF2 mRNA] (PMID 22206623)
- [1,2-Dimethylhydrazine co-treated with Folic Acid] results in decreased expression of SUMO1 mRNA (PMID 22206623)
- [1,2-Dimethylhydrazine co-treated with Folic Acid] results in decreased expression of SUMO2 mRNA (PMID 22206623)
- Folic Acid inhibits the reaction [1,2-Dimethylhydrazine results in increased expression of SUMO3 mRNA] (PMID 22206623)
- Folic Acid inhibits the reaction [1,2-Dimethylhydrazine results in decreased expression of SUN2 mRNA] (PMID 22206623)
- [1,2-Dimethylhydrazine co-treated with Folic Acid] results in decreased expression of SUOX mRNA (PMID 22206623)
- [1,2-Dimethylhydrazine co-treated with Folic Acid] results in decreased expression of SUPT16 mRNA (PMID 22206623)
- [1,2-Dimethylhydrazine co-treated with Folic Acid] results in decreased expression of SUPT4B mRNA (PMID 22206623)
- [1,2-Dimethylhydrazine co-treated with Folic Acid] results in decreased expression of SURF1 mRNA (PMID 22206623)
- [1,2-Dimethylhydrazine co-treated with Folic Acid] results in decreased expression of SURF2 mRNA (PMID 22206623)
- [1,2-Dimethylhydrazine co-treated with Folic Acid] results in decreased expression of SURF6 mRNA (PMID 22206623)
- Folic Acid inhibits the reaction [1,2-Dimethylhydrazine results in increased expression of SVIL mRNA] (PMID 22206623)
- [1,2-Dimethylhydrazine co-treated with Folic Acid] results in decreased expression of SYAP1 mRNA (PMID 22206623)
- Folic Acid inhibits the reaction [1,2-Dimethylhydrazine results in increased expression of SYMPK mRNA] (PMID 22206623)
- Folic Acid inhibits the reaction [1,2-Dimethylhydrazine results in decreased expression of SYN2 mRNA] (PMID 22206623)
- [1,2-Dimethylhydrazine co-treated with Folic Acid] results in decreased expression of SYNCRIP mRNA (PMID 22206623)
- [1,2-Dimethylhydrazine co-treated with Folic Acid] results in increased expression of SYNGR2 mRNA (PMID 22206623)
- Folic Acid inhibits the reaction [1,2-Dimethylhydrazine results in decreased expression of SYNGR3 mRNA] (PMID 22206623)
- [1,2-Dimethylhydrazine co-treated with Folic Acid] results in decreased expression of SYNJ2BP mRNA (PMID 22206623)
- [1,2-Dimethylhydrazine co-treated with Folic Acid] results in increased expression of SYNRG mRNA (PMID 22206623)
- [1,2-Dimethylhydrazine co-treated with Folic Acid] results in decreased expression of SYS1 mRNA (PMID 22206623)
- [1,2-Dimethylhydrazine co-treated with Folic Acid] results in increased expression of SYT13 mRNA (PMID 22206623)
- [1,2-Dimethylhydrazine co-treated with Folic Acid] results in increased expression of SYVN1 mRNA (PMID 22206623)
- [1,2-Dimethylhydrazine co-treated with Folic Acid] results in decreased expression of TAB3 mRNA (PMID 22206623)
- [1,2-Dimethylhydrazine co-treated with Folic Acid] results in increased expression of TAC1 mRNA (PMID 22206623)
- [1,2-Dimethylhydrazine co-treated with Folic Acid] results in decreased expression of TADA1 mRNA (PMID 22206623)
- Folic Acid inhibits the reaction [1,2-Dimethylhydrazine results in increased expression of TADA3 mRNA] (PMID 22206623)
- [1,2-Dimethylhydrazine co-treated with Folic Acid] results in decreased expression of TAF10 mRNA (PMID 22206623)
- [1,2-Dimethylhydrazine co-treated with Folic Acid] results in decreased expression of TAF11 mRNA (PMID 22206623)
- [1,2-Dimethylhydrazine co-treated with Folic Acid] results in decreased expression of TAF12 mRNA (PMID 22206623)
- [1,2-Dimethylhydrazine co-treated with Folic Acid] results in increased expression of TAGLN mRNA (PMID 22206623)
- [1,2-Dimethylhydrazine co-treated with Folic Acid] results in decreased expression of TAGLN2 mRNA (PMID 22206623)
- [1,2-Dimethylhydrazine co-treated with Folic Acid] results in decreased expression of TALDO1 mRNA (PMID 22206623)
- [1,2-Dimethylhydrazine co-treated with Folic Acid] results in decreased expression of TAMM41 mRNA (PMID 22206623)
- [1,2-Dimethylhydrazine co-treated with Folic Acid] results in decreased expression of TAPBP mRNA (PMID 22206623)
- [1,2-Dimethylhydrazine co-treated with Folic Acid] results in decreased expression of TAPBPL mRNA (PMID 22206623)
- Folic Acid inhibits the reaction [1,2-Dimethylhydrazine results in increased expression of TARS2 mRNA] (PMID 22206623)
- [1,2-Dimethylhydrazine co-treated with Folic Acid] results in decreased expression of TAT mRNA (PMID 22206623)
- [1,2-Dimethylhydrazine co-treated with Folic Acid] results in decreased expression of TAX1BP1 mRNA (PMID 22206623)
- [1,2-Dimethylhydrazine co-treated with Folic Acid] results in decreased expression of TAX1BP3 mRNA (PMID 22206623)
- Folic Acid inhibits the reaction [1,2-Dimethylhydrazine results in increased expression of TBC1D10A mRNA] (PMID 22206623)
- [1,2-Dimethylhydrazine co-treated with Folic Acid] results in decreased expression of TBC1D10B mRNA (PMID 22206623)
- [1,2-Dimethylhydrazine co-treated with Folic Acid] results in decreased expression of TBC1D13 mRNA (PMID 22206623)
- [1,2-Dimethylhydrazine co-treated with Folic Acid] results in decreased expression of TBC1D15 mRNA (PMID 22206623)
- Folic Acid inhibits the reaction [1,2-Dimethylhydrazine results in increased expression of TBC1D17 mRNA] (PMID 22206623)
- [1,2-Dimethylhydrazine co-treated with Folic Acid] results in decreased expression of TBC1D2 mRNA (PMID 22206623)
- [1,2-Dimethylhydrazine co-treated with Folic Acid] results in decreased expression of TBC1D22B mRNA (PMID 22206623)
- Folic Acid inhibits the reaction [1,2-Dimethylhydrazine results in decreased expression of TBC1D23 mRNA] (PMID 22206623)
- [1,2-Dimethylhydrazine co-treated with Folic Acid] results in decreased expression of TBC1D25 mRNA (PMID 22206623)
- [1,2-Dimethylhydrazine co-treated with Folic Acid] results in increased expression of TBC1D2B mRNA (PMID 22206623)
- [1,2-Dimethylhydrazine co-treated with Folic Acid] results in increased expression of TBC1D9B mRNA (PMID 22206623)
- [1,2-Dimethylhydrazine co-treated with Folic Acid] results in decreased expression of TBCA mRNA (PMID 22206623)
- [1,2-Dimethylhydrazine co-treated with Folic Acid] results in decreased expression of TBCB mRNA (PMID 22206623)
- [1,2-Dimethylhydrazine co-treated with Folic Acid] results in decreased expression of TBCC mRNA (PMID 22206623)
- [1,2-Dimethylhydrazine co-treated with Folic Acid] results in decreased expression of TBCCD1 mRNA (PMID 22206623)
- [1,2-Dimethylhydrazine co-treated with Folic Acid] results in decreased expression of TBCD mRNA (PMID 22206623)
- Folic Acid inhibits the reaction [1,2-Dimethylhydrazine results in increased expression of TBK1 mRNA] (PMID 22206623)
- Folic Acid inhibits the reaction [1,2-Dimethylhydrazine results in decreased expression of TBPL1 mRNA] (PMID 22206623)
- Folic Acid inhibits the reaction [1,2-Dimethylhydrazine results in increased expression of TBRG4 mRNA] (PMID 22206623)
- [1,2-Dimethylhydrazine co-treated with Folic Acid] results in decreased expression of TBX3 mRNA (PMID 22206623)
- [1,2-Dimethylhydrazine co-treated with Folic Acid] results in decreased expression of TCEA1 mRNA (PMID 22206623)
- Folic Acid inhibits the reaction [1,2-Dimethylhydrazine results in increased expression of TCEA3 mRNA] (PMID 22206623)
- [1,2-Dimethylhydrazine co-treated with Folic Acid] results in increased expression of TCEAL3 mRNA (PMID 22206623)
- [1,2-Dimethylhydrazine co-treated with Folic Acid] results in decreased expression of TCF12 mRNA (PMID 22206623)
- [1,2-Dimethylhydrazine co-treated with Folic Acid] results in decreased expression of TCF25 mRNA (PMID 22206623)
- [1,2-Dimethylhydrazine co-treated with Folic Acid] results in decreased expression of TCIM mRNA (PMID 22206623)
- Folic Acid inhibits the reaction [1,2-Dimethylhydrazine results in increased expression of TCIRG1 mRNA] (PMID 22206623)
- [1,2-Dimethylhydrazine co-treated with Folic Acid] results in increased expression of TCN2 mRNA (PMID 22206623)
- [1,2-Dimethylhydrazine co-treated with Folic Acid] results in decreased expression of TCP1 mRNA (PMID 22206623)
- [1,2-Dimethylhydrazine co-treated with Folic Acid] results in decreased expression of TDP2 mRNA (PMID 22206623)
- [1,2-Dimethylhydrazine co-treated with Folic Acid] results in decreased expression of TDRD7 mRNA (PMID 22206623)
- [1,2-Dimethylhydrazine co-treated with Folic Acid] results in decreased expression of TECR mRNA (PMID 22206623)
- [1,2-Dimethylhydrazine co-treated with Folic Acid] results in decreased expression of TENT4A mRNA (PMID 22206623)
- [1,2-Dimethylhydrazine co-treated with Folic Acid] results in increased expression of TENT4B mRNA (PMID 22206623)
- [1,2-Dimethylhydrazine co-treated with Folic Acid] results in decreased expression of TENT5A mRNA (PMID 22206623)
- [1,2-Dimethylhydrazine co-treated with Folic Acid] results in increased expression of TERF1 mRNA (PMID 22206623)
- Folic Acid inhibits the reaction [1,2-Dimethylhydrazine results in decreased expression of TES mRNA] (PMID 22206623)
- [1,2-Dimethylhydrazine co-treated with Folic Acid] results in decreased expression of TESK1 mRNA (PMID 22206623)
- [1,2-Dimethylhydrazine co-treated with Folic Acid] results in decreased expression of TEX2 mRNA (PMID 22206623)
- [1,2-Dimethylhydrazine co-treated with Folic Acid] results in decreased expression of TEX264 mRNA (PMID 22206623)
- [1,2-Dimethylhydrazine co-treated with Folic Acid] results in decreased expression of TEX9 mRNA (PMID 22206623)
- [1,2-Dimethylhydrazine co-treated with Folic Acid] results in decreased expression of TFB1M mRNA (PMID 22206623)
- [1,2-Dimethylhydrazine co-treated with Folic Acid] results in increased expression of TFB2M mRNA (PMID 22206623)
- [1,2-Dimethylhydrazine co-treated with Folic Acid] results in decreased expression of TFDP1 mRNA (PMID 22206623)
- [1,2-Dimethylhydrazine co-treated with Folic Acid] results in decreased expression of TFG mRNA (PMID 22206623)
- [1,2-Dimethylhydrazine co-treated with Folic Acid] results in decreased expression of TFIP11 mRNA (PMID 22206623)
- Folic Acid inhibits the reaction [1,2-Dimethylhydrazine results in increased expression of TFPT mRNA] (PMID 22206623)
- [1,2-Dimethylhydrazine co-treated with Curcumin] results in increased expression of TGFB1 mRNA (PMID 22982865)
- [1,2-Dimethylhydrazine co-treated with Folic Acid] results in decreased expression of TGFBI mRNA (PMID 22206623)
- [1,2-Dimethylhydrazine co-treated with Folic Acid] results in decreased expression of TGFBR2 mRNA (PMID 22206623)
- [1,2-Dimethylhydrazine co-treated with Folic Acid] results in decreased expression of TGM3 mRNA (PMID 22206623)
- [1,2-Dimethylhydrazine co-treated with Folic Acid] results in decreased expression of TGOLN1 mRNA (PMID 22206623)
- [1,2-Dimethylhydrazine co-treated with Folic Acid] results in decreased expression of THAP1 mRNA (PMID 22206623)
- [1,2-Dimethylhydrazine co-treated with Folic Acid] results in decreased expression of THAP11 mRNA (PMID 22206623)
- [1,2-Dimethylhydrazine co-treated with Folic Acid] results in decreased expression of THAP4 mRNA (PMID 22206623)
- [1,2-Dimethylhydrazine co-treated with Folic Acid] results in decreased expression of THAP7 mRNA (PMID 22206623)
- [1,2-Dimethylhydrazine co-treated with Folic Acid] results in decreased expression of THBD mRNA (PMID 22206623)
- [1,2-Dimethylhydrazine co-treated with Folic Acid] results in decreased expression of THOC6 mRNA (PMID 22206623)
- Folic Acid inhibits the reaction [1,2-Dimethylhydrazine results in increased expression of THRA mRNA] (PMID 22206623)
- [1,2-Dimethylhydrazine co-treated with Folic Acid] results in decreased expression of THTPA mRNA (PMID 22206623)
- [1,2-Dimethylhydrazine co-treated with Folic Acid] results in increased expression of THY1 mRNA (PMID 22206623)
- [1,2-Dimethylhydrazine co-treated with Folic Acid] results in decreased expression of THYN1 mRNA (PMID 22206623)
- [1,2-Dimethylhydrazine co-treated with Folic Acid] results in increased expression of TIAM1 mRNA (PMID 22206623)
- [1,2-Dimethylhydrazine co-treated with Folic Acid] results in decreased expression of TIAM2 mRNA (PMID 22206623)
- [1,2-Dimethylhydrazine co-treated with Folic Acid] results in decreased expression of TICAM1 mRNA (PMID 22206623)
- [1,2-Dimethylhydrazine co-treated with Folic Acid] results in decreased expression of TIFA mRNA (PMID 22206623)
- [1,2-Dimethylhydrazine co-treated with Folic Acid] results in decreased expression of TIMM10 mRNA (PMID 22206623)
- [1,2-Dimethylhydrazine co-treated with Folic Acid] results in decreased expression of TIMM10B mRNA (PMID 22206623)
- [1,2-Dimethylhydrazine co-treated with Folic Acid] results in decreased expression of TIMM13 mRNA (PMID 22206623)
- [1,2-Dimethylhydrazine co-treated with Folic Acid] results in decreased expression of TIMM17A mRNA (PMID 22206623)
- [1,2-Dimethylhydrazine co-treated with Folic Acid] results in decreased expression of TIMM21 mRNA (PMID 22206623)
- [1,2-Dimethylhydrazine co-treated with Folic Acid] results in decreased expression of TIMM23 mRNA (PMID 22206623)
- [1,2-Dimethylhydrazine co-treated with Folic Acid] results in decreased expression of TIMM44 mRNA (PMID 22206623)
- Folic Acid inhibits the reaction [1,2-Dimethylhydrazine results in increased expression of TIMM50 mRNA] (PMID 22206623)
- [1,2-Dimethylhydrazine co-treated with Folic Acid] results in decreased expression of TIMM8A1 mRNA (PMID 22206623)
- [1,2-Dimethylhydrazine co-treated with Folic Acid] results in decreased expression of TIMM8B mRNA (PMID 22206623)
- [1,2-Dimethylhydrazine co-treated with Folic Acid] results in decreased expression of TIMP2 mRNA (PMID 22206623)
- Folic Acid inhibits the reaction [1,2-Dimethylhydrazine results in increased expression of TINAGL1 mRNA] (PMID 22206623)
- [1,2-Dimethylhydrazine co-treated with Folic Acid] results in decreased expression of TINF2 mRNA (PMID 22206623)
- [1,2-Dimethylhydrazine co-treated with Folic Acid] results in decreased expression of TIPARP mRNA (PMID 22206623)
- [1,2-Dimethylhydrazine co-treated with Folic Acid] results in decreased expression of TIPIN mRNA (PMID 22206623)
- [1,2-Dimethylhydrazine co-treated with Folic Acid] results in increased expression of TIPRL mRNA (PMID 22206623)
- [1,2-Dimethylhydrazine co-treated with Folic Acid] results in decreased expression of TIRAP mRNA (PMID 22206623)
- Folic Acid inhibits the reaction [1,2-Dimethylhydrazine results in decreased expression of TJP1 mRNA] (PMID 22206623)
- [1,2-Dimethylhydrazine co-treated with Folic Acid] results in increased expression of TJP2 mRNA (PMID 22206623)
- [1,2-Dimethylhydrazine co-treated with Folic Acid] results in decreased expression of TK1 mRNA (PMID 22206623)
- [1,2-Dimethylhydrazine co-treated with Folic Acid] results in decreased expression of TKFC mRNA (PMID 22206623)
- [1,2-Dimethylhydrazine co-treated with Folic Acid] results in increased expression of TKT mRNA (PMID 22206623)
- [1,2-Dimethylhydrazine co-treated with Folic Acid] results in decreased expression of TLCD3A mRNA (PMID 22206623)
- [1,2-Dimethylhydrazine co-treated with Folic Acid] results in decreased expression of TLE1 mRNA (PMID 22206623)
- [1,2-Dimethylhydrazine co-treated with Folic Acid] results in increased expression of TLE3 mRNA (PMID 22206623)
- [1,2-Dimethylhydrazine co-treated with Folic Acid] results in decreased expression of TLE5 mRNA (PMID 22206623)
- Folic Acid inhibits the reaction [1,2-Dimethylhydrazine results in decreased expression of TLK1 mRNA] (PMID 22206623)
- Folic Acid inhibits the reaction [1,2-Dimethylhydrazine results in increased expression of TLN1 mRNA] (PMID 22206623)
- [1,2-Dimethylhydrazine co-treated with Folic Acid] results in decreased expression of TLR1 mRNA (PMID 22206623)
- [1,2-Dimethylhydrazine co-treated with Folic Acid] results in decreased expression of TLR2 mRNA (PMID 22206623)
- [1,2-Dimethylhydrazine co-treated with Folic Acid] results in decreased expression of TLR4 mRNA (PMID 22206623)
- [1,2-Dimethylhydrazine co-treated with Folic Acid] results in increased expression of TLX2 mRNA (PMID 22206623)
- [1,2-Dimethylhydrazine co-treated with Folic Acid] results in decreased expression of TM2D1 mRNA (PMID 22206623)
- [1,2-Dimethylhydrazine co-treated with Folic Acid] results in decreased expression of TM2D2 mRNA (PMID 22206623)
- [1,2-Dimethylhydrazine co-treated with Folic Acid] results in decreased expression of TM4SF1 mRNA (PMID 22206623)
- [1,2-Dimethylhydrazine co-treated with Folic Acid] results in decreased expression of TM6SF2 mRNA (PMID 22206623)
- [1,2-Dimethylhydrazine co-treated with Folic Acid] results in decreased expression of TM7SF2 mRNA (PMID 22206623)
- [1,2-Dimethylhydrazine co-treated with Folic Acid] results in decreased expression of TM9SF2 mRNA (PMID 22206623)
- [1,2-Dimethylhydrazine co-treated with Folic Acid] results in decreased expression of TM9SF3 mRNA (PMID 22206623)
- [1,2-Dimethylhydrazine co-treated with Folic Acid] results in decreased expression of TMA7 mRNA (PMID 22206623)
- [1,2-Dimethylhydrazine co-treated with Folic Acid] results in decreased expression of TMBIM4 mRNA (PMID 22206623)
- [1,2-Dimethylhydrazine co-treated with Folic Acid] results in decreased expression of TMBIM6 mRNA (PMID 22206623)
- [1,2-Dimethylhydrazine co-treated with Folic Acid] results in decreased expression of TMC6 mRNA (PMID 22206623)
- Folic Acid inhibits the reaction [1,2-Dimethylhydrazine results in decreased expression of TMC8 mRNA] (PMID 22206623)
- [1,2-Dimethylhydrazine co-treated with Folic Acid] results in decreased expression of TMCC3 mRNA (PMID 22206623)
- [1,2-Dimethylhydrazine co-treated with Folic Acid] results in decreased expression of TMCO6 mRNA (PMID 22206623)
- [1,2-Dimethylhydrazine co-treated with Folic Acid] results in decreased expression of TMED1 mRNA (PMID 22206623)
- [1,2-Dimethylhydrazine co-treated with Folic Acid] results in decreased expression of TMED10 mRNA (PMID 22206623)
- [1,2-Dimethylhydrazine co-treated with Folic Acid] results in decreased expression of TMED2 mRNA (PMID 22206623)
- [1,2-Dimethylhydrazine co-treated with Folic Acid] results in decreased expression of TMED3 mRNA (PMID 22206623)
- [1,2-Dimethylhydrazine co-treated with Folic Acid] results in decreased expression of TMED4 mRNA (PMID 22206623)
- [1,2-Dimethylhydrazine co-treated with Folic Acid] results in increased expression of TMED8 mRNA (PMID 22206623)
- [1,2-Dimethylhydrazine co-treated with Folic Acid] results in decreased expression of TMED9 mRNA (PMID 22206623)
- [1,2-Dimethylhydrazine co-treated with Folic Acid] results in decreased expression of TMEM101 mRNA (PMID 22206623)
- [1,2-Dimethylhydrazine co-treated with Folic Acid] results in decreased expression of TMEM107 mRNA (PMID 22206623)
- [1,2-Dimethylhydrazine co-treated with Folic Acid] results in decreased expression of TMEM109 mRNA (PMID 22206623)
- [1,2-Dimethylhydrazine co-treated with Folic Acid] results in decreased expression of TMEM115 mRNA (PMID 22206623)
- [1,2-Dimethylhydrazine co-treated with Folic Acid] results in decreased expression of TMEM117 mRNA (PMID 22206623)
- Folic Acid inhibits the reaction [1,2-Dimethylhydrazine results in increased expression of TMEM119 mRNA] (PMID 22206623)
- [1,2-Dimethylhydrazine co-treated with Folic Acid] results in decreased expression of TMEM120A mRNA (PMID 22206623)
- [1,2-Dimethylhydrazine co-treated with Folic Acid] results in increased expression of TMEM120B mRNA (PMID 22206623)
- [1,2-Dimethylhydrazine co-treated with Folic Acid] results in increased expression of TMEM123 mRNA (PMID 22206623)
- [1,2-Dimethylhydrazine co-treated with Folic Acid] results in decreased expression of TMEM126A mRNA (PMID 22206623)
- Folic Acid inhibits the reaction [1,2-Dimethylhydrazine results in increased expression of TMEM129 mRNA] (PMID 22206623)
- [1,2-Dimethylhydrazine co-treated with Folic Acid] results in increased expression of TMEM130 mRNA (PMID 22206623)
- [1,2-Dimethylhydrazine co-treated with Folic Acid] results in decreased expression of TMEM132A mRNA (PMID 22206623)
- [1,2-Dimethylhydrazine co-treated with Folic Acid] results in decreased expression of TMEM135 mRNA (PMID 22206623)
- [1,2-Dimethylhydrazine co-treated with Folic Acid] results in decreased expression of TMEM147 mRNA (PMID 22206623)
- [1,2-Dimethylhydrazine co-treated with Folic Acid] results in decreased expression of TMEM14C mRNA (PMID 22206623)
- [1,2-Dimethylhydrazine co-treated with Folic Acid] results in decreased expression of TMEM158 mRNA (PMID 22206623)
- [1,2-Dimethylhydrazine co-treated with Folic Acid] results in decreased expression of TMEM160 mRNA (PMID 22206623)
- [1,2-Dimethylhydrazine co-treated with Folic Acid] results in decreased expression of TMEM161A mRNA (PMID 22206623)
- [1,2-Dimethylhydrazine co-treated with Folic Acid] results in decreased expression of TMEM165 mRNA (PMID 22206623)
- [1,2-Dimethylhydrazine co-treated with Folic Acid] results in decreased expression of TMEM171 mRNA (PMID 22206623)
- [1,2-Dimethylhydrazine co-treated with Folic Acid] results in decreased expression of TMEM175 mRNA (PMID 22206623)
- Folic Acid inhibits the reaction [1,2-Dimethylhydrazine results in increased expression of TMEM176A mRNA] (PMID 22206623)
- Folic Acid inhibits the reaction [1,2-Dimethylhydrazine results in increased expression of TMEM176B mRNA] (PMID 22206623)
- [1,2-Dimethylhydrazine co-treated with Folic Acid] results in decreased expression of TMEM183A mRNA (PMID 22206623)
- [1,2-Dimethylhydrazine co-treated with Folic Acid] results in decreased expression of TMEM184B mRNA (PMID 22206623)
- [1,2-Dimethylhydrazine co-treated with Folic Acid] results in decreased expression of TMEM19 mRNA (PMID 22206623)
- [1,2-Dimethylhydrazine co-treated with Folic Acid] results in increased expression of TMEM198B mRNA (PMID 22206623)
- [1,2-Dimethylhydrazine co-treated with Folic Acid] results in increased expression of TMEM200A mRNA (PMID 22206623)
- [1,2-Dimethylhydrazine co-treated with Folic Acid] results in decreased expression of TMEM203 mRNA (PMID 22206623)
- [1,2-Dimethylhydrazine co-treated with Folic Acid] results in decreased expression of TMEM208 mRNA (PMID 22206623)
- Folic Acid inhibits the reaction [1,2-Dimethylhydrazine results in decreased expression of TMEM210 mRNA] (PMID 22206623)
- Folic Acid inhibits the reaction [1,2-Dimethylhydrazine results in increased expression of TMEM214 mRNA] (PMID 22206623)
- [1,2-Dimethylhydrazine co-treated with Folic Acid] results in decreased expression of TMEM216 mRNA (PMID 22206623)
- [1,2-Dimethylhydrazine co-treated with Folic Acid] results in decreased expression of TMEM218 mRNA (PMID 22206623)
- [1,2-Dimethylhydrazine co-treated with Folic Acid] results in decreased expression of TMEM223 mRNA (PMID 22206623)
- [1,2-Dimethylhydrazine co-treated with Folic Acid] results in decreased expression of TMEM234 mRNA (PMID 22206623)
- Folic Acid inhibits the reaction [1,2-Dimethylhydrazine results in increased expression of TMEM242 mRNA] (PMID 22206623)
- [1,2-Dimethylhydrazine co-treated with Folic Acid] results in decreased expression of TMEM243 mRNA (PMID 22206623)
- [1,2-Dimethylhydrazine co-treated with Folic Acid] results in decreased expression of TMEM248 mRNA (PMID 22206623)
- Folic Acid inhibits the reaction [1,2-Dimethylhydrazine results in decreased expression of TMEM25 mRNA] (PMID 22206623)
- [1,2-Dimethylhydrazine co-treated with Folic Acid] results in decreased expression of TMEM256 mRNA (PMID 22206623)
- [1,2-Dimethylhydrazine co-treated with Folic Acid] results in decreased expression of TMEM258 mRNA (PMID 22206623)
- [1,2-Dimethylhydrazine co-treated with Folic Acid] results in increased expression of TMEM259 mRNA (PMID 22206623)
- [1,2-Dimethylhydrazine co-treated with Folic Acid] results in decreased expression of TMEM263 mRNA (PMID 22206623)
